ttn.2 (ZFIN:ZDB-GENE-030113-2)
Organism: Danio rerio
Type: Gene Ontology causal activity model

Annotated activities:
- ttn.2 acts causally upstream of or within heart contraction [mutant phenotype: PMID 17170364]
- ttn.2 acts causally upstream of or within skeletal muscle tissue development [mutant phenotype: PMID 26473617]
- ttn.2 acts causally upstream of or within heart development [mutant phenotype: PMID 27836965]
- ttn.2 acts causally upstream of or within striated muscle myosin thick filament assembly [genetic interaction: PMID 27836965]
- ttn.2 acts causally upstream of or within myofibril assembly [genetic interaction: PMID 27836965]
- ttn.2 acts causally upstream of or within sarcomerogenesis [genetic interaction: PMID 27836965]
- ttn.2 acts causally upstream of or within cardiac muscle tissue development [mutant phenotype: PMID 26473617]
- ttn.2 acts causally upstream of or within cell morphogenesis [mutant phenotype: PMID 11788825]
- ttn.2 acts causally upstream of or within sarcomere organization [mutant phenotype: PMID 17170364]
- ttn.2 has structural constituent of muscle [mutant phenotype: PMID 11788825]